CellML model, repository ModelEngineering/ExplorerSB: Mathematical modeling of the hypothalamic-pituitary-adrenal system activity

Publication: PMID 16112688

This CellML model runs in PCEnv and OpenCell, but not in COR because the free variable (time) is dimensionless. The units are consistent throughout, but it does not reproduce the published results. It is a faithful reproduction of the paper equations (eqns 5-8), where all reaction constants are defined by equations, but the CellML model does not precisely reproduce the figures in the paper because to do this the reaction constants have to be defined explicitly (the parameter values are listed in the figure legends). Such CellML models have been created (called Fig4 and Fig5) and they exist in this workspace.
ABSTRACT: Mathematical modeling has proven to be valuable in understanding of the complex biological systems dynamics. In the present report we have developed an initial model of the hypothalamic-pituitary-adrenal system self-regulatory activity. A four-dimensional non-linear differential equation model of the hormone secretion was formulated and used to analyze plasma cortisol levels in humans. The aim of this work was to explore in greater detail the role of this system in normal, homeostatic, conditions, since it is the first and unavoidable step in further understanding of the role of this complex neuroendocrine system in pathophysiological conditions. Neither the underlying mechanisms nor the physiological significance of this system are fully understood yet.
The original paper reference is cited below:
Mathematical modeling of the hypothalamic-pituitary-adrenal system activity, Smiljana Jelic, Zeljko Cupic, and Ljiljana Kolar-Anic, 2005, Mathematical Biosciences, 197, pp173-187. PubMed ID: 16112688

Component environment
  time = tau / C_0
Component a
  values: a = 7.68e-08
  A = C_1 * a
  d(a)/dtau = K - ((1 + alpha + beta) * a + a * g^2)
Component g
  values: g = 3.43e-08
  G = C_2 * g
  d(g)/dtau = (1 - alpha) * a + a * g^2 - (L + gamma * g)
Component reaction_constants
  values: k2 = 0.0006 per second, k3 = 4.8e-06 per second, k6 = 0.000891 per second, k7 = 0.006831 per second, k0 = 8.7831e-11 molar per second, k4 = 2.1e+12 per molar2 per second, km = 6.9001e-14 molar per second
  C_0 = k2
  C_1 = sqrt(k2 / k4)
  C_2 = sqrt(k2 / k4)
  alpha = k3 / k2
  beta = k6 / k2
  gamma = k7 / k2
  K = sqrt(k0^2 * k4 / k2^3)
  L = sqrt(km^2 * k4 / k2^3)